Organism: Oryza sativa
Source: GreenCells
Tissue: tissue not stated

Published markers (12):
- LOC_Os01g69030: SPS1; https://doi.org/10.1016/j.jgg.2021.06.012
- LOC_Os02g45520: SPX-MFS2; https://doi.org/10.1016/j.jgg.2021.06.011
- LOC_Os03g48000: MGT3; https://doi.org/10.1016/j.jgg.2021.06.010
- LOC_Os11g26160: SIG2A; https://doi.org/10.1016/j.jgg.2021.06.007
- LOC_Os01g41710: CAB2R; https://doi.org/10.1016/j.jgg.2021.06.006
- LOC_Os02g05830: RBCS1; https://doi.org/10.1016/j.jgg.2021.06.001
- LOC_Os09g17740: CAB1R; https://doi.org/10.1016/j.jgg.2021.06.005
- LOC_Os08g06630: SIG1; https://doi.org/10.1016/j.jgg.2021.06.008
- LOC_Os04g48390: SPX-MFS1; https://doi.org/10.1016/j.jgg.2021.06.009
- LOC_Os12g17600: RBCS2; https://doi.org/10.1016/j.jgg.2021.06.002
- LOC_Os12g19381: RBCS3/RBCS5; https://doi.org/10.1016/j.jgg.2021.06.003
- LOC_Os12g19470: RBCS4; https://doi.org/10.1016/j.jgg.2021.06.004

Cell type: Mesophyll, tissue not stated
